Organism: Pseudomonas aeruginosa (strain ATCC 15692 / DSM 22644 / CIP 104116 / JCM 14847 / LMG 12228 / 1C / PRS 101 / PAO1)

Member: Anhydro-N-acetylmuramic acid kinase, gene anmK (PA0666), UniProt Q9I5Q5, EC 2.7.1.170
  1,6-anhydro-N-acetyl-beta-muramate + ATP + H2O = N-acetyl-D-muramate 6-phosphate + ADP + H(+) [RHEA:24952]
  Evidence for the pathway: experimental (PMID:24819062)

Pathway: 1,6-anhydro-N-acetylmuramate degradation (amino-sugar metabolism) in Pseudomonas aeruginosa (strain ATCC 15692 / DSM 22644 / CIP 104116 / JCM 14847 / LMG 12228 / 1C / PRS 101 / PAO1).
